Text mining of the figure suggests these Homo sapiens genes: TNF, RIPK3, RIPK1, TRADD, TRAF1, FADD, XIAP, MLKL, BID, APAF1, BIK

Caption: Schematic of the cell death pathways. The extrinsic apoptosis pathway is set in motion by the TNF ligands (e.g., TNF, TRAIL, FasL) binding to the TNF receptor superfamily, which recruits TRADD and FADD to form the DISC complex and activates caspase-8. Caspase-8 activation is regulated by TRAF1/2, cIAP1, cIAP2 and c-FLIP. The Bcl-2 family of proteins regulates the intrinsic pathway. The Bcl-2 family of proteins include BH3-only proteins, BIM, BID, BIK, NOXA, and PUMA (purple); prosurvival proteins, Bcl-2 and Bcl-xl (yellow); and prodeath proteins, BAX and BAK (dark blue). Activation of the intrinsic pathway results in the formation of BAX/BAK channels and MOMP, resulting in the release of cyto c (green) and SMAC (red) from the mitochondria. Cytosolic cyto c forms the apoptosome complex with APAF1 and pro-caspase-9, activating caspase-9. Caspase-8 can amplify the intrinsic pathway by cleaving BID into tBID. As illustrated, IAP proteins (light blue) and SMAC also regulate apoptosis. Initiator caspases activate the executioner caspases-3, -6, and -7, which carry out apoptosis. The TNF receptors can also activate the NF-κB signaling pathway and recruit RIPK1 and RIPK3 to activate mixed lineage kinase domain-like (MLKL) and implement the necroptosis pathway in a caspase-independent manner.
Paper: Cell Survival and Cell Death at the Intersection of Autophagy and Apoptosis: Implications for Current and Future Cancer Therapeutics. Nicole Bata, et al. ACS Pharmacol Transl Sci. 2021 Dec 10;4(6):1728-1746. PMC8669714, F1
Pathway figure: Cell Survival and Cell Death at the Intersection of Autophagy and Apoptosis: Implications for Current and Future Cancer Therapeutics
